Qpctl (MGI:MGI:1914619)
Organism: Mus musculus
Type: Gene Ontology causal activity model

Annotated activities:
- Qpctl has glutaminyl-peptide cyclotransferase activity [sequence orthology: PMID 18486145]
- Qpctl acts causally upstream of or within protein maturation [sequence orthology: PMID 18486145]
Other statements:
- Qpctl (located in Golgi apparatus) [sequence orthology: PMID 18486145]